EC 1.2.1.105: 2-oxoglutarate dehydrogenase system (BRENDA) (part 1 of 6)
Synonyms: 2-oxoglutarate dehydrogenase, 2-oxoglutarate dehydrogenase complex, alpha-KDE2, alpha-ketoglutarate dehydrogenase, alpha-ketoglutarate dehydrogenase complex, alpha-KGDH, At3g55410, At5g65750, DHTKD1, dihydrolipoyl succinyltransferase E2, E1k, E1o, E2, KGDH, KGDHC, More, ODGH, ODGH1, ODGH2, ODH, OGDC, OGDH, OGDHC, OGDHL, OGHDC-E2, PDHC, SucA, SucB
BRENDA pathways: citric acid cycle
KEGG pathways: Biosynthesis of secondary metabolites; Lysine degradation; Microbial metabolism in diverse environments; Tryptophan metabolism
MetaCyc pathways: 2-amino-3-carboxymuconate semialdehyde degradation to glutaryl-CoA; L-lysine degradation II (L-pipecolate pathway); L-lysine degradation XI; TCA cycle I (prokaryotic); TCA cycle II (plants and fungi); TCA cycle III (animals); TCA cycle VIII (Chlamydia)

Protein:
- Sus scrofa, Bos taurus, Escherichia coli, Dictyostelium discoideum, Neurospora crassa, Rattus norvegicus, Glycine max, Zea mays, Aspergillus niger, [Brevibacterium] flavum, Komagataeibacter xylinus, Acinetobacter lwoffii, Saccharomyces cerevisiae, Acinetobacter sp., Acinetobacter sp. 4B, Homo sapiens, Pigeon, Azotobacter vinelandii, Mus musculus, Bison bison, Columba livia, Solanum tuberosum, Mesocricetus auratus, Geobacillus stearothermophilus, Trypanosoma brucei, Arabidopsis thaliana, Urocitellus richardsonii [Yeaman 1986, Reed 1970, Rutter 1989, Heckert 1989, Bessam 1989, Reed 1969, Sanadi 1969, Murphy 1988, Iwata 1988, Cho 1988, Majamaa 1985, Meixner-Monori 1985, Lawlis 1981, Shiio 1980, De Kok 1980, Gupta 1980, Gupta 1979, Waskiewicz 1984, McMinn 1977, Kornfeld 1977, Parker 1973, Hirashima 1967, Kanzaki 1969, Tanaka 1972, Pettit 1973]
- further papers [Hirabayashi 1972, Weitzman 1972, Hirabayashi 1971, Brown 2000, Shen 2000, Xin 2000, McNaught 1995, Faff-Michalak 1993, Gibson 2000, Sheu 1999, Biryukov 1996, Bunik 2000, Kumar 2003, Jeitner 2005, Bunik 2005, Zhang 2006, Strumilo 2005, Bunik 2006, Waagepetersen 2006, Santos 2006, Gibson 2005, Tretter 2005, Applegate 2008, Shi 2008, Bunik 2008]
- further papers [Shi 2009, Pankotai 2009, Zuendorf 2009, Sykes 2013, Gibson 2015, Araujo 2013, Armstrong 2014, Mareck 1986, Pawelczyk 1992, Koike 1971, Koike 2001, Murphy 2005, Tsepkova 2017, Green 2020, Lu 2019]
- 2-oxoglutarate dehydrogenase complex; Bos taurus [Strumilo 2002]
- cultivar Desiree; Solanum tuberosum [Araujo 2008]
- cv. romano; Solanum tuberosum [Aevarsson 2000]
- enzyme E2 is a component of the 2-oxo acid dehydrogenase multienzyme complex, consisting of enzyme components EC 1.2.4.1, EC 1.2.4.2, EC 2.3.1.12, and EC 1.8.1.4; Azotobacter vinelandii, Geobacillus stearothermophilus, Pseudomonas putida [Perham 2002]
- enzyme E2 is a component of the 2-oxo acid dehydrogenase multienzyme complex, consisting of enzyme components EC 1.2.4.2, EC 2.3.1.12, and EC 1.8.1.4; Escherichia coli [Perham 2002]
- enzyme E2 is a component of the 2-oxoglutarate dehydrogenase multienzyme complex; Homo sapiens [Habelhah 2004]
- enzyme is in complex with pyruvate dehydrogenase; Rattus norvegicus [Jiang 2002]
- enzyme is part of the alpha-ketoglutarate dehydrogenase complex KGDHC; Homo sapiens [Huang 2003]
- strain ATCC13869; Corynebacterium glutamicum, Corynebacterium glutamicum ATCC 13869 [Hasegawa 2008]
- wild boar; Sus scrofa [Strumilo 2015]
- A0A024R713, A0A024R6C9 (A0A024R713 i.e dihydrolipoyl dehydrogenase component E3, cf. EC 1.8.1.4, A0A024R6C9 i.e. dihydrolipoyllysine-residue succinyltransferase component E2, cf. EC 2.3.1.61); Homo sapiens [Nemeria 2018a, Zhou 2018]
- A0A024R713, A0A024R6C9, OGDH (Q02218) (A0A024R713, A0A024R6C9, OGDH (Q02218): A0A024R713 i.e dihydrolipoyl dehydrogenase component E3, cf. EC 1.8.1.4, A0A024R6C9 i.e. dihydrolipoyllysine-residue succinyltransferase component E2, cf. EC 2.3.1.61, Q02218 i.e. 2-oxoglutarate dehydrogenase component hE1o, cf. EC 1.2.4.2; OGDH (Q02218): E1 component of the 2-oxoglutarate dehydrogenase complex, cf. EC 1.2.4.2); Homo sapiens [Nemeria 2017]
- At3g55410 (F4IWV2), MPA24.10 (Q9FLH2) (At3g55410 (F4IWV2): component E1, 2-oxoglutarate dehydrogenase isoform 1, cf. EC 1.2.4.2; MPA24.10 (Q9FLH2): component E1, 2-oxoglutarate dehydrogenase isoform 2, cf. EC 1.2.4.2; MPA24.10 (Q9FLH2): isoform 2-OGDH2, cf. EC 1.2.4.2); Arabidopsis thaliana [Condori-Apfata 2019]
- DHTKD1 (Q96HY7), OGDH (Q02218) (Q96HY7 i.e. E1 component of the 2-oxoadipate dehydrogenase complex, Q02218 i.e. E1 component of the 2-oxoglutarate dehydrogenase complex, cf. EC 1.2.4.2); Homo sapiens [Nemeria 2018b]
- DHTKD1 (Q96HY7), OGDHL (Q9ULD0); Homo sapiens [Bunik 2008]
- odhA (Q8NRC3), aceF (Q8NNJ2), lpd (Q8NTE1) (Q8NRC3 i.e. component E1/E2, cf. EC 1.2.42, Q8NNJ2 i.e. component E2, cf. EC 2.3.1.61, Q8NTE1 i.e. component E3, cf. EC 1.8.1.4); Corynebacterium glutamicum, Corynebacterium glutamicum DSM 20300 [Kinugawa 2020]
- OGDH (Q02218) (i.e. ODGH, component E1 of the complex, cf. EC 1.2.4.2); Homo sapiens [Armstrong 2014]
- OGDH (Q02218), DLST (P36957), DLD (P09622) (Q02218 i.e. component E1, cf. EC 1.2.4.2, P36957 i.e. component E2, cf. EC 2.3.1.61, P09622 i.e. component E3, cf. EC 1.8.1.4); Homo sapiens [Bailey 2020]
- P81895, P81896, P80503 (P81895 i.e. 2-oxoglutarate dehydrogenase, cf. EC 1.2.4.2, P81896 i.e. dihydrolipoamide-residue succinyltransferase component, cf. EC 2.3.1.61, P80503 i.e. dihydrolipoyl dehydrogenase, cf. EC 1.8.14); Solanum tuberosum [Millar 1999]
- sucA (P0AFG3) (i.e. 2-oxoglutarate dehydrogenase E1 component SucA, cf. EC 1.2.4.2); Escherichia coli [Shim 2011]
- sucA (P0AFG3), sucB (P0AFG6), lpdA (P0A9P0) (i.e. SucA, component E1 of the 2-oxoglutarate dehydrogenase complex, cf. EC 1.2.4., P0AFG6 i.e. E2-component SucB, cf. EC 2.3.1.61, P0A9P0 i.e. E3-component Lpd, cf. 1.8.1.4); Escherichia coli [Baldi 2019]
- sucB (P0AFG6) (cf. EC 2.3.1.61); Escherichia coli [Robien 1992]
- sucB (P0AFG6) (i.e. SucB, dihydrolipoyllysine-residue succinyltransferase component E2, cf. EC 2.3.1.61); Escherichia coli [Knapp 1998]

Reaction and mechanism:
- 2-oxoglutarate + [dihydrolipoyllysine-residue succinyltransferase] lipoyllysine = [dihydrolipoyllysine-residue succinyltransferase] S-succinyldihydrolipoyllysine + CO2 (2-oxoglutarate dehydrogenase complex consists of 3 enzymes: E1 (alpha-ketoglutarate dehydrogenase, EC 1.2.4.2), E2 (dihydrolipoyl transsuccinylase, EC 2.3.1.61), E3 (dihydrolipoyl dehydrogenase, EC 1.8.1.4)); Sus scrofa, Escherichia coli, Bos taurus, Dictyostelium discoideum, Neurospora crassa, Komagataeibacter xylinus [Yeaman 1986, Reed 1970, Rutter 1989, Heckert 1989, Bessam 1989, Reed 1969, Lawlis 1981, De Kok 1980, Pettit 1973]
- 2-oxoglutarate + [dihydrolipoyllysine-residue succinyltransferase] lipoyllysine = [dihydrolipoyllysine-residue succinyltransferase] S-succinyldihydrolipoyllysine + CO2 (kinetics of succinylation and desuccinylation); Escherichia coli [Waskiewicz 1984]
- 2-oxoglutarate + [dihydrolipoyllysine-residue succinyltransferase] lipoyllysine = [dihydrolipoyllysine-residue succinyltransferase] S-succinyldihydrolipoyllysine + CO2 (mechanism of the reaction catalyzed by the 2-oxoglutarate dehydrogenase complex); Sus scrofa [McMinn 1977]
- 2-oxoglutarate + [dihydrolipoyllysine-residue succinyltransferase] lipoyllysine = [dihydrolipoyllysine-residue succinyltransferase] S-succinyldihydrolipoyllysine + CO2 (substrate channeling and catalytic mechanism, active site coupling); Escherichia coli, Geobacillus stearothermophilus, Pseudomonas putida, Azotobacter vinelandii [Perham 2002]
- 2-oxoglutarate + [dihydrolipoyllysine-residue succinyltransferase] lipoyllysine = [dihydrolipoyllysine-residue succinyltransferase] S-succinyldihydrolipoyllysine + CO2 (the enzyme complex catalyzes the reaction : 2-oxoglutarate + CoA + NAD+--> succinyl-CoA + CO2 + NADH, the following partial reactions are catalyzed: 1. HOOC(CH2)2COCOOH + (thiamine diphosphate)-E1--> (HOOC(CH2)2 CHOH-thiamine-diphosphate)-E1 + CO2, 2. (HOOC(CH2)2CH OH-thiamine-diphosphate)-E1 + (LipS2)-E2--> (HOOC(CH)2 CO-(SLipSH))-E2 + (thiamine-diphosphate)-E1, 3. (HOOC(CH2)2CO-(SLipSH))-E2 + HSCoA--> (Lip(SH)2)-E2 + HOOC(CH2)2CO-SCoA, 4. (Lip(SH)2)-E2 + E3-FAD--> (LipS2)-E2 + reduced E3-FAD, 5. reduced E3-FAD + NAD+--> E3-FAD + NADH); Sus scrofa, Escherichia coli, Bos taurus, Dictyostelium discoideum, Neurospora crassa, Rattus norvegicus, Zea mays, Glycine max, Aspergillus niger, Komagataeibacter xylinus, Saccharomyces cerevisiae, Acinetobacter sp., Homo sapiens, Solanum tuberosum, Pigeon, Azotobacter vinelandii [Yeaman 1986, Reed 1970, Rutter 1989, Heckert 1989, Bessam 1989, Reed 1969, Sanadi 1969, Murphy 1988, Iwata 1988, Cho 1988, Majamaa 1985, Meixner-Monori 1985, Lawlis 1981, De Kok 1980, Gupta 1980, Gupta 1979, Waskiewicz 1984, McMinn 1977, Kornfeld 1977, Hirashima 1967, Kanzaki 1969, Tanaka 1972, Pettit 1973, Hirabayashi 1972, Weitzman 1972]
- 2-oxoglutarate + [dihydrolipoyllysine-residue succinyltransferase] lipoyllysine = [dihydrolipoyllysine-residue succinyltransferase] S-succinyldihydrolipoyllysine + CO2 (the enzyme complex catalyzes the reaction : 2-oxoglutarate + CoA + NAD+--> succinyl-CoA + CO2 + NADH, the following partial reactions are catalyzed: 1. HOOC(CH2)2COCOOH + (thiamine diphosphate)-E1--> (HOOC(CH2)2 CHOH-thiamine-diphosphate)-E1 + CO2, 2. (HOOC(CH2)2CH OH-thiamine-diphosphate)-E1 + (LipS2)-E2--> (HOOC(CH)2 CO-(SLipSH))-E2 + (thiamine-diphosphate)-E1, 3. (HOOC(CH2)2CO-(SLipSH))-E2 + HSCoA--> (Lip(SH)2)-E2 + HOOC(CH2)2CO-SCoA, 4. (Lip(SH)2)-E2 + E3-FAD--> (LipS2)-E2 + reduced E3-FAD, 5. reduced E3-FAD + NAD+--> E3-FAD + NADH); further papers [Hirabayashi 1971, Brown 2000, Shen 2000, Xin 2000, McNaught 1995, Faff-Michalak 1993, Gibson 2000, Aevarsson 2000, Sheu 1999, Biryukov 1996, Bunik 2000]
- 2-oxoglutarate + [dihydrolipoyllysine-residue succinyltransferase] lipoyllysine = [dihydrolipoyllysine-residue succinyltransferase] S-succinyldihydrolipoyllysine + CO2 2-oxoglutarate dehydrogenase complex consists of 3 enzymes: E1 (alpha-ketoglutarate dehydrogenase, EC 1.2.4.2), E2 (dihydrolipoyl transsuccinylase, EC 2.3.1.61), E3 (dihydrolipoyl dehydrogenase, EC 1.8.1.4); [Brevibacterium] flavum [Shiio 1980]
- 2-oxoglutarate + [dihydrolipoyllysine-residue succinyltransferase] lipoyllysine = [dihydrolipoyllysine-residue succinyltransferase] S-succinyldihydrolipoyllysine + CO2 mechanism of the enzyme complex is bi bi uni uni ping pong; [Brevibacterium] flavum [Shiio 1980]
- 2-oxoglutarate + [dihydrolipoyllysine-residue succinyltransferase] lipoyllysine = [dihydrolipoyllysine-residue succinyltransferase] S-succinyldihydrolipoyllysine + CO2 the enzyme complex catalyzes the reaction : 2-oxoglutarate + CoA + NAD+--> succinyl-CoA + CO2 + NADH, the following partial reactions are catalyzed: 1. HOOC(CH2)2COCOOH + (thiamine diphosphate)-E1--> (HOOC(CH2)2 CHOH-thiamine-diphosphate)-E1 + CO2, 2. (HOOC(CH2)2CH OH-thiamine-diphosphate)-E1 + (LipS2)-E2--> (HOOC(CH)2 CO-(SLipSH))-E2 + (thiamine-diphosphate)-E1, 3. (HOOC(CH2)2CO-(SLipSH))-E2 + HSCoA--> (Lip(SH)2)-E2 + HOOC(CH2)2CO-SCoA, 4. (Lip(SH)2)-E2 + E3-FAD--> (LipS2)-E2 + reduced E3-FAD, 5. reduced E3-FAD + NAD+--> E3-FAD + NADH; [Brevibacterium] flavum, Acinetobacter lwoffii [Shiio 1980, Parker 1973]

References:
[Yeaman 1986] Yeaman, S.J. The mammalian 2-oxoacid dehydrogenases: a complex family (1986), Trends Biochem. Sci., 11, 293-296.
[Reed 1970] Reed, L.J.; Cox, D.J. Multienzyme complexes (1970), The Enzymes, 3rd Ed. (Boyer, P. D. , ed. ), 1, 213-240.
[Rutter 1989] Rutter, G.A.; Denton, R.M. The binding of Ca2+ ions to pig heart NAD+-isocitrate dehydrogenase and the 2-oxoglutarate dehydrogenase complex (1989), Biochem. J., 263, 453-462.
[Heckert 1989] Heckert, L.L.; Butler, M.H.; Reimers, J.M.; Albe, K.R.; Wright, B.E. Purification and characterization of the 2-oxoglutarate dehydrogenase complex from Dictyostelium discoideum (1989), J. Gen. Microbiol., 135, 155-161.
[Bessam 1989] Bessam, H.; Mareck, A.M.; Foucher, B. Neurospora crassa alpha-ketoglutarate dehydrogenase complex: description, resolution of components and catalytic properties (1989), Biochim. Biophys. Acta, 990, 66-72.
[Reed 1969] Reed, L.J.; Mukherjee, B.B. alpha-Ketoglutarate dehydrogenase complex from Escherichia coli (1969), Methods Enzymol., 13, 55-61.
[Sanadi 1969] Sanadi, D.R. alpha-Ketoglutarate dehydrogenase from pig heart (1969), Methods Enzymol., 13, 52-55.
[Murphy 1988] Murphy, A.N.; Kelleher, J.K.; Fiskum, G. Calcium sensitive isocitrate and 2-oxoglutarate dehydrogenase activities in rat liver and AS-30D hepatoma mitochondria (1988), Biochem. Biophys. Res. Commun., 157, 1218-1255.
[Iwata 1988] Iwata, H.; Tonomura, H.; Matsuda, T. Transketolase and 2-oxoglutarate dehydrogenase activities in the brain and liver of the developing rat (1988), Experientia, 44, 780-781.
[Cho 1988] Cho, H.Y.; Widholm, J.M.; Slife, F.W. Haloxyfop inhibition of the pyruvate and the alpha-ketoglutarate dehydrogenase complexes of corn (Zea mays L.) and soybean (Glycine max [L.] Merr.) (1988), Plant Physiol., 87, 334-340.
[Majamaa 1985] Majamaa, K.; Turpeenniemi-Hujanen, T.M.; Latipää, P.; Gunzler, V.; Hanauske-Abel, H.M.; Hassinen, I.E.; Kivirikko, K.I. Differences between collagen hydroxylases and 2-oxoglutarate dehydrogenase in their inhibition by structural analogues of 2-oxoglutarate (1985), Biochem. J., 229, 127-133.
[Meixner-Monori 1985] Meixner-Monori, B.; Kubicek, C.P.; Habison, A.; Kubicek-Pranz, E.M.; Roehr, M. Presence and regulation of the alpha-ketoglutarate dehydrogenase multienzyme complex in the filamentous fungus Aspergillus niger (1985), J. Bacteriol., 161, 265-271.
[Lawlis 1981] Lawlis, V.B.; Roche, T.E. Inhibition of bovine kidney alpha-ketoglutarate dehydrogenase complex by reduced nicotinamide adenine dinucleotide in the presence or absence of calcium ion and effect of adenosine 5'-diphosphate on reduced nicotinamide adenine dinucleotide inhibition (1981), Biochemistry, 20, 2319-2324.
[Shiio 1980] Shiio, I.; Ujigawa-Takeda, U. Presence and regulation of alphe-ketoglutarate dehydrogenase complex in a glutamate-producing bacterium Brevibacterium flavum (1980), Agric. Biol. Chem., 44, 1897-1904.
[De Kok 1980] De Kok, A.; Kornfeld, S.; Benziman, M.; Milner, Y. Subunit composition and partial reactions of the 2-oxoglutarate dehydrogenase complex of Acetobacter xylinum (1980), Eur. J. Biochem., 106, 49-58.
[Gupta 1980] Gupta, S.C.; Dekker, E.E. Evidence for the identity and some comparative properties of alpha-ketoglutarate and 2-keto-4-hydroxyglutarate dehydrogenase activity (1980), J. Biol. Chem., 255, 1107-1112.
[Gupta 1979] Gupta, S.C.; Dekker, E.E. Oxidation of 2-keto-4-hydroxyglutarate by pig heart and Escherichia coli alpha-ketoglutarate dehydrogenase complex (1979), Arch. Biochem. Biophys., 192, 324-326.
[Waskiewicz 1984] Waskiewicz, D.E.; Hammes, G.G. Elementary steps in the reaction mechanism of the alpha-ketoglutarate dehydrogenase multienzyme complex from Escherichia coli: kinetics of succinylation and desuccinylation (1984), Biochemistry, 23, 3136-3143.
[McMinn 1977] McMinn, C.L.; Ottaway, J.H. Studies on the mechanism and kinetics of the 2-oxoglutarate dehydrogenase system from pig heart (1977), Biochem. J., 161, 569-581.
[Kornfeld 1977] Kornfeld, S.; Benziman, M.; Milner, Y. alpha-Ketoglutarate dehydrogenase complex of Acetobacter xylinum. Purification and regulatory properties (1977), J. Biol. Chem., 252, 2940-2947.
[Parker 1973] Parker, M.G.; Weitzman, P.D.J. The purification and regulatory properties of alpha-oxoglutarate dehydrogenase from Acinetobacter lwoffi (1973), Biochem. J., 135, 215-223.
[Hirashima 1967] Hirashima, M.; Hayakawa, T.; Koike, M. Mammalian alpha-keto acid dehydrogenase complexes. II. An improved procedure for the preparation of 2-oxoglutarate dehydrogenase complex from pig heart muscle (1967), J. Biol. Chem., 242, 902-907.
[Kanzaki 1969] Kanzaki, T.; Hayakawa, T.; Hamada, M.; Fukuyoshi, Y.; Koike, M. Mammalian alpha-keto acid dehydrogenase complexes. IV. Substrate specificities and kinetic properties of the pig heart pyruvate and 2-oxoglutarate dehydrogenase complexes (1969), J. Biol. Chem., 244, 1183-1187.
[Tanaka 1972] Tanaka, N.; Koike, K.; Hamada, M.; Otsuka, K.; Suematsu, T.; Koike, M. Mammalian alpha-keto acid dehydrogenase complexes. VII. Resolution and reconstitution of the pig heart 2-oxoglutarate dehydrogenase complex (1972), J. Biol. Chem., 247, 4043-4049.
[Pettit 1973] Pettit, F.H.; Hamilton, L.; Munk, P.; Namihira, G.; Eley, M.H.; Willms, C.R.; Reed, L.J. alpha-Keto acid dehydrogenase complexes. XIX. Subunit structure of the Escherichia coli alpha-ketoglutarate dehydrogenase complex (1973), J. Biol. Chem., 248, 5282-5290.
[Hirabayashi 1972] Hirabayashi, T.; Harada, T. Inhibition of the alpha-ketoglutarate dehydrogenase complex from baker's yeast by acetaldehyde and glyoxylate (1972), Agric. Biol. Chem., 36, 1249-1251.
[Weitzman 1972] Weitzman, P.D.J. Regulation of alpha-ketoglutarate dehydrogenase activity in Acinetobacter (1972), FEBS Lett., 22, 323-326.
[Hirabayashi 1971] Hirabayashi, T.; Harada, T. Isolation and properties of alpha-ketoglutarate dehydrogenase complex from bakers yeast (Saccharomyces cerevisiae) (1971), Biochem. Biophys. Res. Commun., 45, 1369-1375.
[Brown 2000] Brown, A.M.; Kristal, B.S.; Effron, M.S.; Shestopalov, A.I.; Ullucci, P.A.; Sheu, K.F.; Blass, J.P.; Cooper, A.J. Zn2+ inhibits alpha-ketoglutarate-stimulated mitochondrial respiration and the isolated alpha-ketoglutarate dehydrogenase complex (2000), J. Biol. Chem., 275, 13441-13447.
[Shen 2000] Shen, X.M.; Li, H.; Dryhurst, G. Oxidative metabolites of 5-S-cysteinyldopamine inhibit the alpha-ketoglutarate dehydrogenase complex: possible relevance to the pathogenesis of Parkinson's disease (2000), J. Neural Transm., 107, 959-978.
[Xin 2000] Xin, W.; Shen, X.M.; Li, H.; Dryhurst, G. Oxidative metabolites of 5-S-cysteinylnorepinephrine are irreversible inhibitors of mitochondrial complex I and the alpha-ketoglutarate dehydrogenase and pyruvate dehydrogenase complexes: possible implications for neurodegenerative brain disorders (2000), Chem. Res. Toxicol., 13, 749-760.
[McNaught 1995] McNaught, K.S.; Altomare, C.; Cellamare, S.; Carotti, A.; Thull, U.; Carrupt, P.A.; Testa, B.; Jenner, P.; Marsden, C.D. Inhibition of alpha-ketoglutarate dehydrogenase by isoquinoline derivatives structurally related to 1-methyl-4-phenyl-1,2,3,6-tetrahydropyridine (MPTP) (1995), NeuroReport, 6, 1105-1108.
[Faff-Michalak 1993] Faff-Michalak, L.; Albrecht, J. The two catalytic components of the 2-oxoglutarate dehydrogenase complex in rat cerebral synaptic and nonsynaptic mitochondria: Comparison of the response to in vitro treatment with ammonia, hyperammonemia, and hepatic encephalopathy (1993), Neurochem. Res., 18, 119-123.
[Gibson 2000] Gibson, G.E.; Park, L.C.H.; Sheu, K.F.R.; Blass, J.P.; Calingasan, N.Y. The alpha-ketoglutarate dehydrogenase complex in neurodegeneration (2000), Neurochem. Int., 36, 97-112.
[Aevarsson 2000] Aevarsson, A.; Chuang, J.L.; Wynn, R.M.; Turley, S.; Chuang, D.T.; Hol, W.G.J. Crystal structure of human branched-chain alpha-ketoacid dehydrogenase and the molecular basis of multienzyme complex deficiency in maple syrup urine disease (2000), Structure, 8, 277-291.
[Sheu 1999] Sheu, K.F.R.; Blass, J.P. The alpha-ketoglutarate dehydrogenase complex (1999), Ann. N. Y. Acad. Sci., 893, 61-78.
[Biryukov 1996] Biryukov, A.I.; Bunik, V.I.; Zhukov, Y.N.; Khurs, E.N.; Khomutov, R.M. Succinyl phosphonate inhibits alpha-ketoglutarate oxidative decarboxylation, catalyzed by alpha-ketoglutarate dehydrogenase complexes from E. coli and pigeon breast muscle (1996), FEBS Lett., 382, 167-170.
[Bunik 2000] Bunik, V.; Westphal, A.H.; de Kok, A. Kinetic properties of the 2-oxoglutarate dehydrogenase complex from Azotobacter vinelandii evidence for the formation of a precatalytic complex with 2-oxoglutarate (2000), Eur. J. Biochem., 267, 3583-3591.
[Perham 2002] Perham, R.N.; Jones, D.D.; Chauhan, H.J.; Howard, M.J. Substrate channeling in 2-oxo acid dehydrogenase multienzyme complexes (2002), Biochem. Soc. Trans., 30, 47-51.
[Huang 2003] Huang, H.M.; Zhang, H.; Xu, H.; Gibson, G.E. Inhibition of the alpha-ketoglutarate dehydrogenase complex alters mitochondrial function and cellular calcium regulation (2003), Biochim. Biophys. Acta, 1637, 119-126.
[Jiang 2002] Jiang, X.R.; Dryhurst, G. Inhibition of the alpha-ketoglutarate dehydrogenase and pyruvate dehydrogenase complexes by a putative aberrant metabolite of serotonin, tryptamine-4,5-dione (2002), Chem. Res. Toxicol., 15, 1242-1247.
[Kumar 2003] Kumar, M.J.; Nicholls, D.G.; Andersen, J.K. Oxidative alpha-ketoglutarate dehydrogenase inhibition via subtle elevations in monoamine oxidase B levels results in loss of spare respiratory capacity: implications for Parkinson's disease (2003), J. Biol. Chem., 278, 46432-46439.
[Habelhah 2004] Habelhah, H.; Laine, A.; Erdjument-Bromage, H.; Tempst, P.; Gershwin, M.E.; Bowtell, D.D.; Ronai, Z. Regulation of 2-oxoglutarate (alpha-ketoglutarate) dehydrogenase stability by the RING finger ubiquitin ligase Siah (2004), J. Biol. Chem., 279, 53782-53788.
[Strumilo 2002] Strumilo, S.; Czygier, M.; Kondracikowska, J.; Dobrzyn, P.; Czerniecki, J. Kinetic and spectral investigation of allosteric interaction of coenzymes with 2-oxo acid dehydrogenase complexes (2002), J. Mol. Struct., 614, 221-226.
[Jeitner 2005] Jeitner, T.M.; Xu, H.; Gibson, G.E. Inhibition of the alpha-ketoglutarate dehydrogenase complex by the myeloperoxidase products, hypochlorous acid and mono-N-chloramine (2005), J. Neurochem., 92, 302-310.
[Bunik 2005] Bunik, V.I.; Denton, T.T.; Xu, H.; Thompson, C.M.; Cooper, A.J.; Gibson, G.E. Phosphonate analogues of alpha-ketoglutarate inhibit the activity of the alpha-ketoglutarate dehydrogenase complex isolated from brain and in cultured cells (2005), Biochemistry, 44, 10552-10561.
[Zhang 2006] Zhang, L.; Cooper, A.J.; Krasnikov, B.F.; Xu, H.; Bubber, P.; Pinto, J.T.; Gibson, G.E.; Hanigan, M.H. Cisplatin-induced toxicity is associated with platinum deposition in mouse kidney mitochondria in vivo and with selective inactivation of the alpha-ketoglutarate dehydrogenase complex in LLC-PK1 cells (2006), Biochemistry, 45, 8959-8971.
[Strumilo 2005] Strumilo, S. Short-term regulation of the alpha-ketoglutarate dehydrogenase complex by energy-linked and some other effectors (2005), Biochemistry, 70, 726-729.
[Bunik 2006] Bunik, V.I.; Raddatz, G.; Wanders, R.J.; Reiser, G. Brain pyruvate and 2-oxoglutarate dehydrogenase complexes are mitochondrial targets of the CoA ester of the Refsum disease marker phytanic acid (2006), FEBS Lett., 580, 3551-3557.
[Waagepetersen 2006] Waagepetersen, H.S.; Hansen, G.H.; Fenger, K.; Lindsay, J.G.; Gibson, G.; Schousboe, A. Cellular mitochondrial heterogeneity in cultured astrocytes as demonstrated by immunogold labeling of alpha-ketoglutarate dehydrogenase (2006), Glia, 53, 225-231.
[Santos 2006] Santos, S.S.; Gibson, G.E.; Cooper, A.J.; Denton, T.T.; Thompson, C.M.; Bunik, V.I.; Alves, P.M.; Sonnewald, U. Inhibitors of the alpha-ketoglutarate dehydrogenase complex alter [1-13C]glucose and [U-13C]glutamate metabolism in cerebellar granule neurons (2006), J. Neurosci. Res., 83, 450-458.
[Gibson 2005] Gibson, G.E.; Blass, J.P.; Beal, M.F.; Bunik, V. The alpha-ketoglutarate-dehydrogenase complex: a mediator between mitochondria and oxidative stress in neurodegeneration (2005), Mol. Neurobiol., 31, 43-63.
[Tretter 2005] Tretter, L.; Adam-Vizi, V. alpha-Ketoglutarate dehydrogenase: a target and generator of oxidative stress (2005), Philos. Trans. R. Soc. Lond. B Biol. Sci., 360, 2335-2345.
[Applegate 2008] Applegate, M.A.; Humphries, K.M.; Szweda, L.I. Reversible inhibition of alpha-ketoglutarate dehydrogenase by hydrogen peroxide: glutathionylation and protection of lipoic acid (2008), Biochemistry, 47, 473-478.
[Shi 2008] Shi, Q.; Xu, H.; Kleinman, W.A.; Gibson, G.E. Novel functions of the alpha-ketoglutarate dehydrogenase complex may mediate diverse oxidant-induced changes in mitochondrial enzymes associated with Alzheimers disease (2008), Biochim. Biophys. Acta, 1782, 229-238.
[Hasegawa 2008] Hasegawa, T.; Hashimoto, K.; Kawasaki, H.; Nakamatsu, T. Changes in enzyme activities at the pyruvate node in glutamate-overproducing Corynebacterium glutamicum (2008), J. Biosci. Bioeng., 105, 12-19.
[Bunik 2008] Bunik, V.I.; Degtyarev, D. Structure-function relationships in the 2-oxo acid dehydrogenase family: substrate-specific signatures and functional predictions for the 2-oxoglutarate dehydrogenase-like proteins (2008), Proteins, 71, 874-890.
[Shi 2009] Shi, Q.; Risa, O.; Sonnewald, U.; Gibson, G.E. Mild reduction in the activity of the alpha-ketoglutarate dehydrogenase complex elevates GABA shunt and glycolysis (2009), J. Neurochem., 109 Suppl 1, 214-221.
[Pankotai 2009] Pankotai, E.; Lacza, Z.; Muranyi, M.; Szabo, C. Intra-mitochondrial poly(ADP-ribosyl)ation: potential role for alpha-ketoglutarate dehydrogenase (2009), Mitochondrion, 9, 159-164.
[Zuendorf 2009] Zuendorf, G.; Kahlert, S.; Bunik, V.I.; Reiser, G. alpha-Ketoglutarate dehydrogenase contributes to production of reactive oxygen species in glutamate-stimulated hippocampal neurons in situ (2009), Neuroscience, 158, 610-616.
[Araujo 2008] Araujo, W.L.; Nunes-Nesi, A.; Trenkamp, S.; Bunik, V.I.; Fernie, A.R. Inhibition of 2-oxoglutarate dehydrogenase in potato tuber suggests the enzyme is limiting for respiration and confirms its importance in nitrogen assimilation, (2008), Plant Physiol., 148, 1782-1796.
[Sykes 2013] Sykes, S.E.; Hajduk, S.L. Dual functions of alpha-ketoglutarate dehydrogenase E2 in the Krebs cycle and mitochondrial DNA inheritance in Trypanosoma brucei (2013), Eukaryot. Cell, 12, 78-90.
[Gibson 2015] Gibson, G.E.; Xu, H.; Chen, H.L.; Chen, W.; Denton, T.T.; Zhang, S. alpha-Ketoglutarate dehydrogenase complex-dependent succinylation of proteins in neurons and neuronal cell lines (2015), J. Neurochem., 134, 86-96.
[Araujo 2013] Araujo, W.L.; Trofimova, L.; Mkrtchyan, G.; Steinhauser, D.; Krall, L.; Graf, A.; Fernie, A.R.; Bunik, V.I. On the role of the mitochondrial 2-oxoglutarate dehydrogenase complex in amino acid metabolism (2013), Amino Acids, 44, 683-700 .
[Millar 1999] Millar, A.H.; Hill, S.A.; Leaver, C.J. Plant mitochondrial 2-oxoglutarate dehydrogenase complex purification and characterization in potato (1999), Biochem. J., 343 Pt 2, 327-334 .
[Armstrong 2014] Armstrong, C.T.; Anderson, J.L.; Denton, R.M. Studies on the regulation of the human E1 subunit of the 2-oxoglutarate dehydrogenase complex, including the identification of a novel calcium-binding site (2014), Biochem. J., 459, 369-381 .
[Robien 1992] Robien, M.A.; Clore, G.M.; Omichinski, J.G.; Perham, R.N.; Appella, E.; Sakaguchi, K.; Gronenborn, A.M. Three-dimensional solution structure of the E3-binding domain of the dihydrolipoamide succinyltransferase core from the 2-oxoglutarate dehydrogenase multienzyme complex of Escherichia coli (1992), Biochemistry, 31, 3463-3471 .
[Shim 2011] Shim, d.a. .J.; Nemeria, N.S.; Balakrishnan, A.; Patel, H.; Song, J.; Wang, J.; Jordan, F.; Farinas, E.T. Assignment of function to histidines 260 and 298 by engineering the E1 component of the Escherichia coli 2-oxoglutarate dehydrogenase complex; substitutions that lead to acceptance of substrates lacking the 5-carboxyl group (2011), Biochemistry, 50, 7705-7709 .
[Nemeria 2018a] Nemeria, N.S.; Gerfen, G.; Yang, L.; Zhang, X.; Jordan, F. Evidence for functional and regulatory cross-talk between the tricarboxylic acid cycle 2-oxoglutarate dehydrogenase complex and 2-oxoadipate dehydrogenase on the L-lysine, L-hydroxylysine and L-tryptophan degradation pathways from studies in vitro (2018), Biochim. Biophys. Acta Bioenerg., 1859, 932-939 .
[Mareck 1986] Mareck, A.; Bessam, H.; Delattre, P.; Foucher, B. Purification of the 2-oxoglutarate dehydrogenase and pyruvate dehydrogenase complexes of Neurospora crassa mitochondria (1986), Biochimie, 68, 1175-1180 .
[Pawelczyk 1992] Pawelczyk, T.; Angielski, S. Effect of ionic strength on the regulatory properties of 2-oxoglutarate dehydrogenase complex (1992), Biochimie, 74, 171-176 .
[Nemeria 2017] Nemeria, N.S.; Gerfen, G.; Guevara, E.; Nareddy, P.R.; Szostak, M.; Jordan, F. The human Krebs cycle 2-oxoglutarate dehydrogenase complex creates an additional source of superoxide/hydrogen peroxide from 2-oxoadipate as alternative substrate (2017), Free Radic. Biol. Med., 108, 644-654 .
[Koike 1971] Koike, K.; Tanaka, N.; Hamada, M.; Otsuka, K.; Suematsu, T.; Koike, M. Resolution and reconstitution of pig heart 2-oxoglutarate dehydrogenase complex (1971), J. Biochem., 69, 1143-1147 .
[Zhou 2018] Zhou, J.; Yang, L.; Ozohanics, O.; Zhang, X.; Wang, J.; Ambrus, A.; Arjunan, P.; Brukh, R.; Nemeria, N.S.; Furey, W.; Jordan, F. A multipronged approach unravels unprecedented protein-protein interactions in the human 2-oxoglutarate dehydrogenase multienzyme complex (2018), J. Biol. Chem., 293, 19213-19227 .
[Koike 2001] Koike, K. Human pyruvate and 2-oxoglutarate dehydrogenase complexes Tissue-specific expression (2001), J. Clin. Biochem. Nutr., 30, 67-77 .
[Strumilo 2015] Strumilo, S.; Bielska, M.; Kazaniecki, L.; Tylicki, A. Kinetic properties of pyruvate dehydrogenase and 2-oxoglutarate dehydrogenase complexes from a new source - the heart of wild boar Sus scrofa (2015), J. Evol. Biochem. Physiol., 51, 438-440 .
[Knapp 1998] Knapp, J.E.; Mitchell, D.T.; Yazdi, M.A.; Ernst, S.R.; Reed, L.J.; Hackert, M.L. Crystal structure of the truncated cubic core component of the Escherichia coli 2-oxoglutarate dehydrogenase multienzyme complex (1998), J. Mol. Biol., 280, 655-668 .
[Kinugawa 2020] Kinugawa, H.; Kondo, N.; Komine-Abe, A.; Tomita, T.; Nishiyama, M.; Kosono, S. In vitro reconstitution and characterization of pyruvate dehydrogenase and 2-oxoglutarate dehydrogenase hybrid complex from Corynebacterium glutamicum (2020), MicrobiologyOpen, 9, e1113 .
[Bailey 2020] Bailey, P.S.J.; Ortmann, B.M.; Martinelli, A.W.; Houghton, J.W.; Costa, A.S.H.; Burr, S.P.; Antrobus, R.; Frezza, C.; Nathan, J.A. ABHD11 maintains 2-oxoglutarate metabolism by preserving functional lipoylation of the 2-oxoglutarate dehydrogenase complex (2020), Nat. Commun., 11, 4046 .
[Condori-Apfata 2019] Condori-Apfata, J.A.; Batista-Silva, W.; Medeiros, D.B.; Vargas, J.R.; Valente, L.M.L.; Heyneke, E.; Perez-Diaz, J.L.; Fernie, A.R.; Araujo, W.L.; Nunes-Nesi, A. The Arabidopsis E1 subunit of the 2-oxoglutarate dehydrogenase complex modulates plant growth and seed production (2019), Plant Mol. Biol., 101, 183-202 .
[Murphy 2005] Murphy, G.; Jensen, G. Electron cryotomography of the E. coli pyruvate and 2-oxoglutarate dehydrogenase complexes (2005), Structure, 13, 1765-1773 .
[Tsepkova 2017] Tsepkova, P.M.; Artiukhov, A.V.; Boyko, A.I.; Aleshin, V.A.; Mkrtchyan, G.V.; Zvyagintseva, M.A.; Ryabov, S.I.; Ksenofontov, A.L.; Baratova, L.A.; Graf, A.V.; Bunik, V.I. Thiamine induces long-term changes in amino acid profiles and activities of 2-oxoglutarate and 2-oxoadipate dehydrogenases in rat brain (2017), Biochemistry, 82, 723-736 .
[Green 2020] Green, S.R.; Storey, K.B. Regulation of the alpha-ketoglutarate dehydrogenasecomplex during hibernation in a small mammal, the Richardsons ground squirrel (Urocitellus richardsonii) (2020), Biochim. Biophys. Acta Proteins Proteom., 1868, 140448 .
[Lu 2019] Lu, X.; Yang, P.; Zhao, X.; Jiang, M.; Hu, S.; Ouyang, Y.; Zeng, L.; Wu, J. OGDH mediates the inhibition of SIRT5 on cell proliferation and migration of gastric cancer (2019), Exp. Cell Res., 382, 111483 .
[Nemeria 2018b] Nemeria, N.S.; Gerfen, G.; Nareddy, P.R.; Yang, L.; Zhang, X.; Szostak, M.; Jordan, F. The mitochondrial 2-oxoadipate and 2-oxoglutarate dehydrogenase complexes share their E2 and E3 components for their function and both generate reactive oxygen species (2018), Free Radic. Biol. Med., 115, 136-145 .
[Baldi 2019] Baldi, N.; Dykstra, J.C.; Luttik, M.A.H.; Pabst, M.; Wu, L.; Benjamin, K.R.; Vente, A.; Pronk, J.T.; Mans, R. Functional expression of a bacterial alpha-ketoglutarate dehydrogenase in the cytosol of Saccharomyces cerevisiae (2019), Metab. Eng., 56, 190-197 .